E-cadherin signaling in the nascent adherens junction
Signed pathway graph from NCI-PID. Organism: Homo sapiens.
Genes (24): ABI1, AKT1, AP1M1, ARF6, CCND1, CDC42, CRK, CTNNA1, CTNND1, DLG1, ENAH, IQGAP1, KLHL20, NCKAP1, NME1, PAK1, PIP5K1C, RAC1, RAPGEF1, SRA1, SRC, TJP1, VAV2, WASF2

- GTP activates or gives rise to (+) PAK1; CDC42/GTP; GDP; Rap1/GTP
- Ca2+ activates or gives rise to (+) E-cadherin/Ca2+/beta catenin/alpha catenin
- CDC42/GDP activates or gives rise to (+) GDP; CDC42/GTP
- RAC1/GDP activates or gives rise to (+) GDP; PAK1
- RAP1/GDP activates or gives rise to (+) GDP; Rap1/GTP
- homophilic cell adhesion activates or gives rise to (+) E-cadherin/Ca2+/beta catenin/alpha catenin
- p120 catenin/RhoA/GDP activates or gives rise to (+) RhoA/GDP; E-cadherin/beta catenin/alpha catenin/p120 catenin
- ARF6/GTP/NME1/Tiam1 inhibits (-) PAK1
- E-cadherin/gamma catenin/alpha catenin is a complex of CTNNA1, E-cadherin/gamma catenin
- E-cadherin/Ca2+/gamma catenin/alpha catenin/p120 catenin is a complex of homophilic cell adhesion, Ca2+, CTNND1, E-cadherin/gamma catenin/alpha catenin
- E-cadherin/gamma catenin/alpha catenin/beta7/alphaE Integrin is a complex of alphaE/beta7 Integrin, E-cadherin/gamma catenin/alpha catenin
- E-cadherin/gamma catenin/alpha catenin/beta7/alphaE Integrin promotes (+) regulation of heterotypic cell-cell adhesion (process)
- PI-4-5-P2 activates or gives rise to (+) PI-3-4-5-P3
- PIP5K1C/AP1M1 is a complex of PIP5K1C, AP1M1
- PIP5K1C/AP1M1 activates or gives rise to (+) E-cadherin/beta catenin
- clathrin coat assembly activates or gives rise to (+) E-cadherin/beta catenin
- E-cadherin/Ca2+/beta catenin/alpha catenin/p120 catenin is a complex of Rap1/GTP/I-afadin, CTNND1, E-cadherin/Ca2+/beta catenin/alpha catenin
- E-cadherin/Ca2+/beta catenin/alpha catenin/p120 catenin activates or gives rise to (+) SRC; DLG1; Cortactin; TJP1; ENAH
- E-cadherin/Ca2+/beta catenin/alpha catenin/p120 catenin promotes (+) regulation of calcium-dependent cell-cell adhesion (process)
- ENAH activates or gives rise to (+) Arp2/3 complex
- TJP1 promotes (+) adherens junction assembly (process)
- Cortactin activates or gives rise to (+) Arp2/3 complex
- DLG1 activates or gives rise to (+) PI3K
- SRC activates or gives rise to (+) PI3K; CRK; VAV2
- CRK activates or gives rise to (+) RAPGEF1
- RAPGEF1 activates or gives rise to (+) Rap1/GTP
- Rap1/GTP activates or gives rise to (+) CDC42/GTP; PI3K
- PI3K activates or gives rise to (+) PI-3-4-5-P3; VAV2
- VAV2 activates or gives rise to (+) PAK1
- PAK1 activates or gives rise to (+) KLEIP
- PAK1 activates transcription of (+) CCND1
- RAC1/GTP/IQGAP1 is a complex of IQGAP1, PAK1
- RAC1/GTP/IQGAP1 inhibits (-) E-cadherin/beta catenin
- CCND1 promotes (+) positive regulation of S phase of mitotic cell cycle (process)
- KLEIP promotes (+) actin cytoskeleton organization (process)
- ABI1/Sra1/Nap1 is a complex of PAK1, ABI1, SRA1, NCKAP1
- ABI1/Sra1/Nap1 activates or gives rise to (+) WASF2
- WASF2 activates or gives rise to (+) Arp2/3 complex
- Arp2/3 complex promotes (+) regulation of actin nucleation (process)
- PI-3-4-5-P3 activates or gives rise to (+) AKT1
- AKT1 activates or gives rise to (+) AKT1
- CDC42/GTP promotes (+) regulation of cell-cell adhesion (process)
- CDC42/GTP/IQGAP1 is a complex of IQGAP1, CDC42/GTP
- CDC42/GTP/IQGAP1 inhibits (-) E-cadherin/beta catenin
- E-cadherin/beta catenin/alpha catenin is a complex of CK2, CTNNA1, E-cadherin/beta catenin
- E-cadherin/beta catenin/alpha catenin activates or gives rise to (+) E-cadherin/Ca2+/beta catenin/alpha catenin; RhoA/GDP; E-cadherin/beta catenin/alpha catenin/p120 catenin
- E-cadherin/beta catenin/alpha catenin/beta7/alphaE Integrin is a complex of alphaE/beta7 Integrin, E-cadherin/beta catenin/alpha catenin
- E-cadherin/beta catenin/alpha catenin/beta7/alphaE Integrin promotes (+) regulation of heterotypic cell-cell adhesion (process)
- E-cadherin(dimer)/Ca2+ is a complex of Ca2+, E-cadherin/beta catenin/alpha catenin/p120 catenin